A KEGG organism pathway
Organism: Homo sapiens (human) (Eukaryotes > Animals > Mammals > Primates)

Interactions and regulation:
  LAMA1/LAMA2 binds DAG1.
  DAG1 binds DAG1.
  DAG1 binds DMD and the complex of SGCD + SGCZ/SGCG + SGCB + SGCA/SGCE.
  DMD binds ACTB/ACTG1.
  IGH activates ADRB1.
  ADRB1 activates GNAS.
  GNAS activates ADCY1 group (ADCY1, ADCY2, ADCY3, ADCY5, ADCY6, ADCY7, ADCY8, ADCY9, ADCY4).
  ADCY1 group activates 3',5'-Cyclic AMP.
  3',5'-Cyclic AMP activates PRKACA/PRKACB/PRKACG.
  PRKACA/PRKACB/PRKACG activates CACNG3 group (CACNG3, CACNG2, CACNG5, CACNG4, CACNA2D3, CACNG8, CACNG7, CACNG6, CACNA1C, CACNA1D, CACNA1F, CACNA1S, CACNA2D1, CACNB1, CACNB2, CACNB3, CACNB4, CACNG1, CACNA2D2, CACNA2D4) and RYR2 by phosphorylation.
  PRKACA/PRKACB/PRKACG inhibits PLN by phosphorylation.
  PLN inhibits ATP2A1/ATP2A2/ATP2A3.
  The complex of ITGA11 group (ITGA11, ITGA6, ITGA1, ITGA2, ITGA2B, ITGA3, ITGA4, ITGA5, ITGA7, ITGA9, ITGAV, ITGA10, ITGA8) + ITGB1 group (ITGB1, ITGB3, ITGB4, ITGB5, ITGB6, ITGB7, ITGB8) binds ACTB/ACTG1.
  SSPN binds the complex of SGCD + SGCZ/SGCG + SGCB + SGCA/SGCE.
  CAV3 binds NOS1.
  NOS1 binds the complex of SNTA1/SNTB1/SNTB2 + DTNA + DMD.
  TNNC1 binds TNNI3 and TNNT2.
  TNNT2 binds TNNI3 and TPM1 group (TPM1, TPM2, TPM3, TPM4).
  TNNI3 binds ACTC1.
  ACTC1 binds TPM1 group and MYH6/MYH7.
  MYH6/MYH7 binds MYL3 and MYL2.
  MYBPC3 binds MYH6/MYH7.

Genes:
  IGH (102723407): immunoglobulin heavy variable 4-38-2-like [K06856]
  CACNG3 (10368): calcium voltage-gated channel auxiliary subunit gamma 3 [K04868]
  CACNG2 (10369): calcium voltage-gated channel auxiliary subunit gamma 2 [K04867]
  ADCY1 (107): adenylate cyclase 1 [K08041; EC 4.6.1.1]
  ADCY2 (108): adenylate cyclase 2 [K08042; EC 4.6.1.1]
  ADCY3 (109): adenylate cyclase 3 [K08043; EC 4.6.1.1]
  ADCY5 (111): adenylate cyclase 5 [K08045; EC 4.6.1.1]
  ADCY6 (112): adenylate cyclase 6 [K08046; EC 4.6.1.1]
  ADCY7 (113): adenylate cyclase 7 [K08047; EC 4.6.1.1]
  ADCY8 (114): adenylate cyclase 8 [K08048; EC 4.6.1.1]
  ADCY9 (115): adenylate cyclase 9 [K08049; EC 4.6.1.1]
  SGCZ (137868): sarcoglycan zeta [K27062]
  ADRB1 (153): adrenoceptor beta 1 [K04141]
  DAG1 (1605): dystroglycan 1 [K06265]
  DES (1674): desmin [K07610]
  DMD (1756): dystrophin [K10366]
  AGT (183): angiotensinogen [K09821]
  DTNA (1837): dystrobrevin alpha [K26998]
  ADCY4 (196883): adenylate cyclase 4 [K08044; EC 4.6.1.1]
  EMD (2010): emerin [K12569]
  ITGA11 (22801): integrin subunit alpha 11 [K06587]
  CACNG5 (27091): calcium voltage-gated channel auxiliary subunit gamma 5 [K04870]
  CACNG4 (27092): calcium voltage-gated channel auxiliary subunit gamma 4 [K04869]
  GNAS (2778): GNAS complex locus [K04632]
  LAMA1 (284217): laminin subunit alpha 1 [K05637]
  IGF1 (3479): insulin like growth factor 1 [K05459]
  ITGA6 (3655): integrin subunit alpha 6 [K06485]
  ITGA1 (3672): integrin subunit alpha 1 [K06480]
  ITGA2 (3673): integrin subunit alpha 2 [K06481]
  ITGA2B (3674): integrin subunit alpha 2b [K06476]
  ITGA3 (3675): integrin subunit alpha 3 [K06482]
  ITGA4 (3676): integrin subunit alpha 4 [K06483]
  ITGA5 (3678): integrin subunit alpha 5 [K06484]
  ITGA7 (3679): integrin subunit alpha 7 [K06583]
  ITGA9 (3680): integrin subunit alpha 9 [K06585]
  ITGAV (3685): integrin subunit alpha V [K06487]
  ITGB1 (3688): integrin subunit beta 1 [K05719]
  ITGB3 (3690): integrin subunit beta 3 [K06493]
  ITGB4 (3691): integrin subunit beta 4 [K06525]
  ITGB5 (3693): integrin subunit beta 5 [K06588]
  ITGB6 (3694): integrin subunit beta 6 [K06589]
  ITGB7 (3695): integrin subunit beta 7 [K06590]
  ITGB8 (3696): integrin subunit beta 8 [K06591]
  LAMA2 (3908): laminin subunit alpha 2 [K05637]
  LMNA (4000): lamin A/C [K12641]
  MYBPC3 (4607): myosin binding protein C3 [K12568]
  MYH6 (4624): myosin heavy chain 6 [K17751]
  MYH7 (4625): myosin heavy chain 7 [K17751]
  MYL2 (4633): myosin light chain 2 [K10351]
  MYL3 (4634): myosin light chain 3 [K12749]
  NOS1 (4842): nitric oxide synthase 1 [K13240; EC 1.14.13.39]
  ATP2A1 (487): ATPase sarcoplasmic/endoplasmic reticulum Ca2+ transporting 1 [K05853; EC 7.2.2.10]
  ATP2A2 (488): ATPase sarcoplasmic/endoplasmic reticulum Ca2+ transporting 2 [K05853; EC 7.2.2.10]
  ATP2A3 (489): ATPase sarcoplasmic/endoplasmic reticulum Ca2+ transporting 3 [K05853; EC 7.2.2.10]
  PLN (5350): phospholamban [K05852]
  PRKACA (5566): protein kinase cAMP-activated catalytic subunit alpha [K04345; EC 2.7.11.11]
  PRKACB (5567): protein kinase cAMP-activated catalytic subunit beta [K04345; EC 2.7.11.11]
  PRKACG (5568): protein kinase cAMP-activated catalytic subunit gamma [K04345; EC 2.7.11.11]
  CACNA2D3 (55799): calcium voltage-gated channel auxiliary subunit alpha2delta 3 [K04860]
  CACNG8 (59283): calcium voltage-gated channel auxiliary subunit gamma 8 [K04873]
  CACNG7 (59284): calcium voltage-gated channel auxiliary subunit gamma 7 [K04872]
  CACNG6 (59285): calcium voltage-gated channel auxiliary subunit gamma 6 [K04871]
  ACTB (60): actin beta [K05692]
  RYR2 (6262): ryanodine receptor 2 [K04962]
  SGCA (6442): sarcoglycan alpha [K12565]
  SGCB (6443): sarcoglycan beta [K12566]
  SGCD (6444): sarcoglycan delta [K12563]
  SGCG (6445): sarcoglycan gamma [K12564]
  SLC8A2 (6543): solute carrier family 8 member A2 [K05849]
  SLC8A1 (6546): solute carrier family 8 member A1 [K05849]
  SLC8A3 (6547): solute carrier family 8 member A3 [K05849]
  SNTA1 (6640): syntrophin alpha 1 [K24063]
  SNTB1 (6641): syntrophin beta 1 [K24064]
  SNTB2 (6645): syntrophin beta 2 [K24064]
  ACTC1 (70): actin alpha cardiac muscle 1 [K12314]
  TGFB1 (7040): transforming growth factor beta 1 [K13375]
  TGFB2 (7042): transforming growth factor beta 2 [K13376]
  TGFB3 (7043): transforming growth factor beta 3 [K13377]
  ACTG1 (71): actin gamma 1 [K05692]
  TNF (7124): tumor necrosis factor [K03156]
  TNNC1 (7134): troponin C1, slow skeletal and cardiac type [K05865]
  TNNI3 (7137): troponin I3, cardiac type [K12044]
  TNNT2 (7139): troponin T2, cardiac type [K12045]
  TPM1 (7168): tropomyosin 1 [K10373]
  TPM2 (7169): tropomyosin 2 [K10374]
  TPM3 (7170): tropomyosin 3 [K09290]
  TPM4 (7171): tropomyosin 4 [K10375]
  TTN (7273): titin [K12567; EC 2.7.11.1]
  CACNA1C (775): calcium voltage-gated channel subunit alpha1 C [K04850]
  CACNA1D (776): calcium voltage-gated channel subunit alpha1 D [K04851]
  CACNA1F (778): calcium voltage-gated channel subunit alpha1 F [K04853]
  CACNA1S (779): calcium voltage-gated channel subunit alpha1 S [K04857]
  CACNA2D1 (781): calcium voltage-gated channel auxiliary subunit alpha2delta 1 [K04858]
  CACNB1 (782): calcium voltage-gated channel auxiliary subunit beta 1 [K04862]
  CACNB2 (783): calcium voltage-gated channel auxiliary subunit beta 2 [K04863]
  CACNB3 (784): calcium voltage-gated channel auxiliary subunit beta 3 [K04864]
  CACNB4 (785): calcium voltage-gated channel auxiliary subunit beta 4 [K04865]
  CACNG1 (786): calcium voltage-gated channel auxiliary subunit gamma 1 [K04866]
  SSPN (8082): sarcospan [K22194]
  ITGA10 (8515): integrin subunit alpha 10 [K06586]
  ITGA8 (8516): integrin subunit alpha 8 [K06584]
  CAV3 (859): caveolin 3 [K12959]
  SGCE (8910): sarcoglycan epsilon [K27061]
  CACNA2D2 (9254): calcium voltage-gated channel auxiliary subunit alpha2delta 2 [K04859]
  CACNA2D4 (93589): calcium voltage-gated channel auxiliary subunit alpha2delta 4 [K04861]

Compounds on the reference map, across all species:
Calcium cation; 3',5'-Cyclic AMP; Sodium cation

Name of this pathway: Dilated cardiomyopathy - Homo sapiens (human)
KEGG pathway hsa05414
Class: Human Diseases > Cardiovascular disease

Dilated cardiomyopathy (DCM) is a heart muscle disease characterised by dilation and impaired contraction of the left or both ventricles that results in progressive heart failure and sudden cardiac death from ventricular arrhythmia. Genetically inherited forms of DCM ("familial" DCM) have been identified in 25-35% of patients presenting with this disease, and the inherited gene defects are an important cause of "familial" DCM. The pathophysiology may be separated into two categories: defects in force generation and defects in force transmission. In cases where an underlying pathology cannot be identified, the patient is diagnosed with an "idiopathic" DCM. Current hypotheses regarding causes of "idiopathic" DCM focus on myocarditis induced by enterovirus and subsequent autoimmune myocardium impairments. Antibodies to the beta1-adrenergic receptor (beta1AR), which are detected in a substantial number of patients with "idiopathic" DCM, may increase the concentration of intracellular cAMP and intracellular Ca2+, a condition often leading to a transient hyper-performance of the heart followed by depressed heart function and heart failure.

Diseases:
  Dilated cardiomyopathy (H00294)

Drugs:
  Carvedilol (JP18/USP/INN); Bisoprolol fumarate (JP18/USP); Carvedilol phosphate (USAN)

Related pathways:
  Cardiac muscle contraction; TGF-beta signaling pathway; ECM-receptor interaction; Renin-angiotensin system; Viral myocarditis

References:
  Fatkin D and Graham RM. Molecular mechanisms of inherited cardiomyopathies. Physiol Rev 82:945-80 (2002) doi:10.1152/physrev.00012.2002
  Lappe JM et al. Recent insights into the role of autoimmunity in idiopathic dilated cardiomyopathy. J Card Fail 14:521-30 (2008) doi:10.1016/j.cardfail.2008.02.016
  Zhao P et al. Pathogenesis and therapy of autoimmunity-induced dilated cardiomyopathy. Front Biosci 14:1708-15 (2009) doi:10.2741/3334
  Franz WM et al. Cardiomyopathies: from genetics to the prospect of treatment. Lancet 358:1627-37 (2001) doi:10.1016/S0140-6736(01)06657-0
  Towbin JA and Bowles NE. The failing heart. Nature 415:227-33 (2002) doi:10.1038/415227a
  Luk A et al. Dilated cardiomyopathy: a review. J Clin Pathol 62:219-25 (2009) doi:10.1136/jcp.2008.060731
  Yoshikawa T et al. Autoimmune mechanisms underlying dilated cardiomyopathy. Circ J 73:602-7 (2009) doi:10.1253/circj.CJ-08-1151
  Mason JW. Myocarditis and dilated cardiomyopathy: an inflammatory link. Cardiovasc Res 60:5-10 (2003) doi:10.1016/S0008-6363(03)00437-1
  Jahns R et al. Direct evidence for a beta 1-adrenergic receptor-directed autoimmune attack as a cause of idiopathic dilated cardiomyopathy. J Clin Invest 113:1419-29 (2004) doi:10.1172/JCI20149
  Liu PP and Mason JW. Advances in the understanding of myocarditis. Circulation 104:1076-82 (2001) doi:10.1161/hc3401.095198
  Tam PE. Coxsackievirus myocarditis: interplay between virus and host in the pathogenesis of heart disease. Viral Immunol 19:133-46 (2006) doi:10.1089/vim.2006.19.133
